Biological network inferences for a protection mechanism against familial Creutzfeldt-Jakob disease with E200K pathogenic mutation
Biological network inferences for a protection mechanism against familial Creutzfeldt-Jakob disease with E200K pathogenic mutation. Sol Moe Lee, et al. BMC Med Genomics. 2014;7:52-52. PMC4151374, F1

Interaction network among 24 seed nodes (marked as black circle) and their 80 interacted nodes (marked as grey circle) using three Cytoscape plug-ins. Six seed nodes (KLKB1, KARS, NRXN2, LAMA3, PRNP, and APOE) clustered according to the KEGG pathway criteria were annotated by red squares and indicated by red arrows. The six interaction nodes with seed node were annotated by black squares and indicated by black arrows. The apoptosis cluster (path: hsa04210) was expanded using GO data [apoptosis (GO: 0006915), anti-apoptosis (GO: 0006916), induction of apoptosis (GO: 0006917), induction of apoptosis by intracellular signals (GO: 0008629), regulation of apoptosis (GO: 0042981), and positive regulation of apoptosis (GO: 0043065)].

Text mining of the figure suggests these Homo sapiens genes: NRXN2, LAMA3, PRNP, KLKB1, PLG, GRB2, APOE, FRS3
